CEP128
Organism: Homo sapiens
Identifier: Q6ZU80
Protein name: Centrosomal protein 128

Regulation collected from pathway and interaction resources:
- ATM (Serine-protein kinase ATM) acts on CEP128 [SPIKE; PMID 17525332]
- E2F4 (Transcription factor E2F4) regulates transcription of CEP128 [HTRIdb; PMID 17531812]
- FOXP3 (Forkhead box protein P3) regulates transcription of CEP128 [HTRIdb; PMID 20554955]

Intercellular roles and location: intracellular